ferroheme i (cpd31691) in ModelSEED biochemistry

formula C49H56FeN4O6, charge -2, mass 852.852; SMILES C=CC1=C(C)C2=[N+]3C1=Cc1c(C)c(CCC(=O)[O-])c4[n]1[Fe-2]31[n]3c(c(C)c([C@@H](O)CC/C=C(\C)CC/C=C(\C)CCC=C(C)C)c3=C2)=CC2=[N+]1C(=C4)C(CCC(=O)[O-])=C2CO; InChIKey LPYHVHPIAQUIOP-PRYGPKJJSA-L

Synonyms: Fe(II)-heme i

MetaCyc CPD-19775; ChEBI 147291

Formed in:
- O2 + Donor-H2 + ferroheme o <=> H2O + Acceptor + ferroheme i (rxn46790)
- H2O + Sulfur-Acceptors + ferroheme o <=> 2 H+ + Donor-H2 + ferroheme i (rxn55457)
- H2O + Acceptor + ferroheme o <=> Donor-H2 + ferroheme i (rxn57218)
Consumed in:
- O2 + Donor-H2 + ferroheme i <=> H2O + Acceptor + hydroxyferroheme i (rxn45037)
- H2O + Sulfur-Acceptors + ferroheme i <=> 2 H+ + Donor-H2 + hydroxyferroheme i (rxn55458)
- H2O + Acceptor + ferroheme i <=> Donor-H2 + hydroxyferroheme i (rxn59136)